Level of organisation: Cellular
Cell type: neuron
Organ: brain
Component: process negative regulation of synaptic plasticity (GO:0031914), object postsynaptic actin cytoskeleton (GO:0098871), action pathological
Component: process Dementia (HP:0000726), object drebrin (PR:000006296), action decreased
Component: process long term synaptic depression (GO:0060292), object drebrin (PR:000006296), action decreased
Component: process abnormal long term potentiation (MP:0002207), object drebrin (PR:000006296), action increased
Upstream events: Loss of drebrin
Downstream events: Synaptic dysfunction
Taxa (evidence): Human, rat, mouse (high)
Life stages: During brain development, adulthood and aging (high)
Sex: Unspecific (high)

Name: Abnormality, dendritic spine morphology
Key event 2242, AOP-Wiki

Part of:
- Binding of chemicals to ionotropic glutamate receptors leads to impairment of learning and memory via loss of drebrin from dendritic spines of neurons (AOP 475, as key event)

How it works:
Abnormalities in dendritic spines have been implicated in a wide range of psychiatric and neurological disorders, with initial discoveries stemming from Golgi staining of postmortem brains. These spine pathologies have been observed across various conditions, including schizophrenia, autism spectrum disorders (ASD), Alzheimer's disease (AD), bipolar disorder, Down syndrome, and epilepsy.　Alzheimer's disease brains exhibit reduced synapse density and dendritic spine loss in the cortex and hippocampus, with greater spine loss associated with lower mental status　This synaptic pathology is considered one of the earliest features of AD, occurring prior to neuronal loss. The shared feature of spine pathology across these disorders suggests that dendritic spines may serve as a common substrate for many brain disorders involving deficits in information processing and neuronal connectivity.
.

How it is measured or detected:
Drebrin immunocytochemistry can be used to measure the number of drebrin clusters.

Taxonomic applicability:
This KE applies to mammals of both sexes, during neuronal development at any life stage (both immature and adult nervous system).

References:
Results from the National Center for Biotechnology Information (NCBI) at the U.S. National Library of Medicine (NLM).
Search: Dendritic Spine abnormality
Marin-Padilla M. Pyramidal cell abnormalities in the motor cortex of a child with Down's syndrome. A Golgi study. J Comp Neurol. 1976 May 1;167(1):63-81. doi: 10.1002/cne.901670105. PMID: 131810.
Gonatas NK, Moss A. Pathologic axons and synapses in human neuropsychiatric disorders. Hum Pathol. 1975 Sep;6(5):571-82. doi: 10.1016/s0046-8177(75)80042-6. PMID: 170188.
Marin-Padilla M. Abnormal neuronal differentiation (functional maturation) in mental retardation. Birth Defects Orig Artic Ser. 1975;11(7):133-53. PMID: 764896.
Purpura DP. Normal and aberrant neuronal development in the cerebral cortex of human fetus and young infant. UCLA Forum Med Sci. 1975;(18):141-69. doi: 10.1016/b978-0-12-139050-1.50014-8. PMID: 128168.
Purpura DP. Dendritic spine "dysgenesis" and mental retardation. Science. 1974 Dec 20;186(4169):1126-8. doi: 10.1126/science.186.4169.1126. PMID: 4469701.
Search : decrease of drebrin
Xie MJ, Yagi H, Iguchi T, Yamazaki H, Hanamura K, Matsuzaki H, Shirao T, Sato M. Phldb2 is essential for regulating hippocampal dendritic spine morphology through drebrin in an adult-type isoform-specific manner. Neurosci Res. 2022 Dec;185:1-10. doi: 10.1016/j.neures.2022.09.010. Epub 2022 Sep 23. PMID: 36162735.